Asthma (SBML model, repository biomodels-net/path2models)

Organism: Homo sapiens
Annotated as: KEGG hsa05310

Model of “Asthma” in “Homo sapiens (human)”
Asthma is a complex syndrome with many clinical phenotypes in both adults and children. Its major characteristics include a variable degree of airflow obstruction, bronchial hyperresponsiveness, and airway inflammation. Inhaled allergens encounter antigen presenting cells (APC) that line the airway. Upon recognition of the antigen and activation by APC, naive T cells differentiate into TH2 cells. Activated TH2 stimulate the formation of IgE by B cells. IgE molecules bind to IgE receptors located on mast cells. The crosslinking of mast-cell-bound IgE by allergens leads to the release of biologically active mediators (histamine, leukotrienes) by means of degranulation and, so, to the immediate symptoms of allergy. Mast cells also release chemotactic factors that contribute to the recruitment of inflammatory cells, particularly eosinophils, whose proliferation and differentiation from bone marrow progenitors is promoted by IL-5. The activation of eosinophils leads to release of toxic granules and oxygen free radicals that lead to tissue damage and promote the development of chronic inflammation.
Original Entry
KGML comment: “Creation date: Nov 17, 2009 16:33:16 +0900 (JST)”
KGML version was: 0.71

Compartments: Asthma (size 1)

Species
- Cytokine-cytokine receptor interaction: symbol qual_Cytokinecytokine_receptor_interaction; KEGG hsa04060. Original Kegg Entry Cytokine-cytokine receptor interaction - Homo sapiens (human)
- Jak-STAT signaling pathway: symbol qual_JakSTAT_signaling_pathway; KEGG hsa04630; GO:0007259. Original Kegg Entry Jak-STAT signaling pathway - Homo sapiens (human)
- Fc epsilon RI signaling pathway: symbol qual_Fc_epsilon_RI_signaling_pathway; KEGG hsa04664; GO:0045576. Original Kegg Entry Fc epsilon RI signaling pathway - Homo sapiens (human)
- T cell receptor signaling pathway: symbol qual_T_cell_receptor_signaling_pathway; KEGG hsa04660; GO:0050852. Original Kegg Entry T cell receptor signaling pathway - Homo sapiens (human)
- HLA-D: symbol qual_HLAD; KEGG hsa:100133583; KEGG hsa:3108; KEGG hsa:3109; KEGG hsa:3111; KEGG hsa:3112; KEGG hsa:3113; KEGG hsa:3115; KEGG hsa:3117. Original Kegg Entry Description for “HLA-DMA, D6S222E, DMA, HLADM, RING6”: major histocompatibility complex, class II, DM alpha Description for “HLA-DMB, D6S221E, RING7”: major histocompatibility complex, class II, DM beta Description for “HLA-DOA, HLA-DNA, HLA-DZA, HLADZ”: major histocompatibility complex, class II, DO alpha Description for “HLA-DOB, DOB, FLJ57033”: major histocompatibility complex, class II, DO beta Description for “HLA-DPA1, DP(W3), DP(W4), HLA-DP1A, HLADP, HLASB, PLT1”: major histocompatibility complex, class II, DP alpha 1 Description for “HLA-DPB1, DPB1, FLJ57621, FLJ610
- CD40LG: symbol qual_CD40LG; KEGG hsa:959; GeneID 959; OMIM:300386; Ensembl ENSG00000102245; UniProt P29965 CD40LG; hgnc HGNC:11935. Original Kegg Entry Description for “CD40LG, CD154, CD40L, HIGM1, IGM, IMD3, T-BAM, TNFSF5, TRAP, gp39, hCD40L”: CD40 ligand
- CD40: symbol qual_CD40; KEGG hsa:958; GeneID 958; OMIM:109535; Ensembl ENSG00000101017; UniProt P25942 CD40; hgnc HGNC:11919. Original Kegg Entry Description for “CD40, Bp50, CDW40, MGC9013, TNFRSF5, p50”: CD40 molecule, TNF receptor superfamily member 5
- IL10: symbol qual_IL10; KEGG hsa:3586; GeneID 3586; OMIM:124092; Ensembl ENSG00000136634; UniProt P22301 IL10; UniProt Q6FGW4; hgnc HGNC:5962. Original Kegg Entry Description for “IL10, CSIF, IL-10, IL10A, MGC126450, MGC126451, TGIF”: interleukin 10
- IL9: symbol qual_IL9; KEGG hsa:3578; GeneID 3578; OMIM:146931; Ensembl ENSG00000145839; UniProt P15248 IL9; hgnc HGNC:6029. Original Kegg Entry Description for “IL9, HP40, IL-9, P40”: interleukin 9
- FCER1A: symbol qual_FCER1A; KEGG hsa:2205; KEGG hsa:2206; KEGG hsa:2207; GeneID 2205; GeneID 2206; GeneID 2207; OMIM:147140; OMIM:147138. Original Kegg Entry Description for “FCER1A, FCE1A, FcERI”: Fc fragment of IgE, high affinity I, receptor for; alpha polypeptide Description for “MS4A2, APY, ATOPY, FCER1B, FCERI, IGEL, IGER, IGHER, MS4A1”: membrane-spanning 4-domains, subfamily A, member 2 (Fc fragment of IgE, high affinity I, receptor for; beta polypeptide) Description for “FCER1G, FCRG”: Fc fragment of IgE, high affinity I, receptor for; gamma polypeptide
- IL4: symbol qual_IL4; KEGG hsa:3565; GeneID 3565; OMIM:147780; Ensembl ENSG00000113520; UniProt P05112 IL4; UniProt D4HNR6; UniProt Q5FC01; hgnc HGNC:6014. Original Kegg Entry Description for “IL4, BCGF-1, BCGF1, BSF-1, BSF1, IL-4, MGC79402”: interleukin 4
- IL13: symbol qual_IL13; KEGG hsa:3596; GeneID 3596; OMIM:147683; Ensembl ENSG00000169194; UniProt P35225 IL13; hgnc HGNC:5973. Original Kegg Entry Description for “IL13, ALRH, BHR1, IL-13, MGC116786, MGC116788, MGC116789, P600”: interleukin 13
- RNASE3: symbol qual_RNASE3; KEGG hsa:6037; GeneID 6037; OMIM:131398; Ensembl ENSG00000169397; UniProt P12724 RNASE3; hgnc HGNC:10046; EC 3.1.27.-. Original Kegg Entry Description for “RNASE3, ECP, RNS3”: ribonuclease, RNase A family, 3 (EC:3.1.27.-)
- PRG2: symbol qual_PRG2; KEGG hsa:5553; GeneID 5553; OMIM:605601; Ensembl ENSG00000186652; UniProt P13727 PRG2; UniProt A6XMW0 PRG2; hgnc HGNC:9362. Original Kegg Entry Description for “PRG2, BMPG, MBP, MBP1, MGC14537”: proteoglycan 2, bone marrow (natural killer cell activator, eosinophil granule major basic protein)
- Antigen processing and presentation: symbol qual_Antigen_processing_and_presentation; KEGG hsa04612; GO:0019885; GO:0019886; GO:0042591. Original Kegg Entry Antigen processing and presentation - Homo sapiens (human)
- EPX: symbol qual_EPX; KEGG hsa:8288; GeneID 8288; OMIM:131399; Ensembl ENSG00000121053; UniProt P11678 EPX; hgnc HGNC:3423; EC 1.11.1.7. Original Kegg Entry Description for “EPX, EPO, EPP, EPX-PEN”: eosinophil peroxidase (EC:1.11.1.7)
- Cell adhesion molecules (CAMs): symbol qual_Cell_adhesion_molecules_CAMs; KEGG hsa04514; GO:0050839. Original Kegg Entry Cell adhesion molecules (CAMs) - Homo sapiens (human)
- Histamine: symbol qual_Histamine; KEGG C00388; CHEBI:18295. Original Kegg Entry 2-(4-Imidazolyl)ethylamine All given names: 1H-Imidazole-4-ethanamine Histamine 2-(4-Imidazolyl)ethylamine Formula: C5H9N3
- LTC4: symbol qual_LTC4; KEGG C02166; CHEBI:16978. Original Kegg Entry LTC4 All given names: Leukotriene C4 LTC4 Formula: C30H47N3O9S
- PGD2: symbol qual_PGD2; KEGG C00696; CHEBI:15555. Original Kegg Entry PGD2 All given names: Prostaglandin D2 (5Z,13E)-(15S)-9alpha,15-Dihydroxy-11-oxoprosta-5,13-dienoate (5Z,13E,15S)-9alpha,15-Dihydroxy-11-oxoprosta-5,13-dienoate PGD2 Formula: C20H32O5
- PAF: symbol qual_PAF; KEGG C04598; CHEBI:36707. Original Kegg Entry PAF All given names: 2-Acetyl-1-alkyl-sn-glycero-3-phosphocholine Platelet-activating factor PAF Formula: C10H22NO7PR
- LTD4: symbol qual_LTD4; KEGG C05951. Original Kegg Entry LTD4 All given names: Leukotriene D4 LTD4 Formula: C25H40N2O6S
- CCL11: symbol qual_CCL11; KEGG hsa:6356; GeneID 6356; OMIM:601156; Ensembl ENSG00000172156; UniProt P51671 CCL11; UniProt Q6I9T4; hgnc HGNC:10610. Original Kegg Entry Description for “CCL11, MGC22554, SCYA11”: chemokine (C-C motif) ligand 11
- IL5: symbol qual_IL5; KEGG hsa:3567; GeneID 3567; OMIM:147850; Ensembl ENSG00000113525; UniProt P05113 IL5; hgnc HGNC:6016. Original Kegg Entry Description for “IL5, EDF, IL-5, TRF”: interleukin 5 (colony-stimulating factor, eosinophil)
- IL3: symbol qual_IL3; KEGG hsa:3562; GeneID 3562; OMIM:147740; Ensembl ENSG00000164399; UniProt P08700 IL3; hgnc HGNC:6011. Original Kegg Entry Description for “IL3, IL-3, MCGF, MGC79398, MGC79399, MULTI-CSF”: interleukin 3 (colony-stimulating factor, multiple)
- B cell receptor signaling pathway: symbol qual_B_cell_receptor_signaling_pathway; KEGG hsa04662; GO:0050853. Original Kegg Entry B cell receptor signaling pathway - Homo sapiens (human)
- TNF: symbol qual_TNF; KEGG hsa:7124; GeneID 7124; OMIM:191160; Ensembl ENSG00000232810; UniProt P01375 TNF; UniProt C1K3N5; UniProt Q5STB3; hgnc HGNC:11892. Original Kegg Entry Description for “TNF, DIF, TNF-alpha, TNFA, TNFSF2”: tumor necrosis factor

Logical rules
- CD40: 
   inputs: CD40LG (activates)